EC 2.3.1.224, acetyl-CoA-benzylalcohol acetyltransferase (SABIO-RK enzyme)
Other names: BEAT
Class: Transferases > Acyltransferases > Acyltransferases

Reactions measured:
- Acetyl-CoA + Benzyl alcohol <-> Coenzyme A + Benzyl acetate